MNXR204215: reaction in the MetaNetX namespace

Reaction: alpha-maltohexaose + D-glucose = alpha-maltopentaose + maltose
Mass and charge balanced.
Compounds:
- alpha-maltohexaose (MNXM1093344; chebi:61953), C36H62O31, charge 0, SMILES OC[C@H]1O[C@H](O[C@H]2[C@H](O)[C@@H](O)[C@@H](O[C@H]3[C@H](O)[C@@H](O)[C@@H](O[C@H]4[C@H](O)[C@@H](O)[C@@H](O[C@H]5[C@H](O)[C@@H](O)[C@@H](O[C@H]6[C@H](O)[C@@H](O)[C@@H](O)O[C@@H]6CO)O[C@@H]5CO)O[C@@H]4CO)O[C@@H]3CO)O[C@@H]2CO)[C@H](O)[C@@H](O)[C@@H]1O
- D-glucose (MNXM1364061; chebi:4167), C6H12O6, charge 0, SMILES OC[C@H]1OC(O)[C@H](O)[C@@H](O)[C@@H]1O
- alpha-maltopentaose (MNXM1104039; chebi:61952), C30H52O26, charge 0, SMILES OC[C@H]1O[C@H](O[C@H]2[C@H](O)[C@@H](O)[C@@H](O[C@H]3[C@H](O)[C@@H](O)[C@@H](O[C@H]4[C@H](O)[C@@H](O)[C@@H](O[C@H]5[C@H](O)[C@@H](O)[C@@H](O)O[C@@H]5CO)O[C@@H]4CO)O[C@@H]3CO)O[C@@H]2CO)[C@H](O)[C@@H](O)[C@@H]1O
- maltose (named as in the source reaction)

The same reaction in each source database:
- VMH AMALT3: Maltose + maltopentaose => D-glucose + Maltohexaose
